Organism: Homo sapiens
Source: CORUM
Cell line: HEK293 cells
Purification: bioluminescence resonance energy transfer; coimmunoprecipitation
Reference: PMID 22438981

Subunits (2):
- GCGR (glucagon receptor): Glucagon receptor
- LRP5 (LDL receptor related protein 5): Low-density lipoprotein receptor-related protein 5

Complex: GCGR-LRP5 complex
Activation of GCGR by glucagon leads to increased glucose production by the liver. Thus, glucagon is a key component of glucose homeostasis by counteracting the effect of insulin. In addition to activation of the classic cAMP/protein kinase A (PKA) pathway, activation of GCGR also induced beta-catenin stabilization and activated beta-catenin-mediated transcription. Low-density-lipoprotein receptor-related protein 5 (Lrp5) is an essential co-receptor required for Wnt protein mediated beta-catenin signaling (PMID: 22438981).
Functions: G protein-coupled receptor signaling pathway; response to glucagon; glucose homeostasis; canonical Wnt signaling pathway
